A compound

## Properties
Formula: C19H32O8
Exact mass: 388.2097
Mol weight: 388.4526

## Classification
Glycosides > O-glycosides > Iridoid glycosides

This compound is Rehmaionoside C.
KEGG compound C17452

## Cross-references
PubChem: 96023802
ChEBI: 81099
NIKKAJI: J398.727B
